# C1y-C2x:O2x-*:C1x+C1z-C1x+C2y; C1z-C2y:O2x-*:C1x+C1y+C1z-C1x+C2x+C1z
KEGG reaction class RC00520 (atom-type changes at the reaction centre, the different atoms and the matched atoms)

Substrate-product pairs
  Cholesterol / Cholesterol-5beta,6beta-epoxide
  Cholesterol / Cholesterol-5alpha,6alpha-epoxide
  5-Cholestene / 5,6beta-Epoxy-5beta-cholestane
  5-Cholestene / 5,6alpha-Epoxy-5alpha-cholestane

Reactions
  Cholesterol + Oxygen + NADPH + H+ <=> Cholesterol-5alpha,6alpha-epoxide + NADP+ + H2O (R01452)
  Cholesterol + Oxygen + NADPH + H+ <=> Cholesterol-5beta,6beta-epoxide + NADP+ + H2O (R01453)
  5-Cholestene + Oxygen + NADPH + H+ <=> 5,6beta-Epoxy-5beta-cholestane + NADP+ + H2O (R04789)
  5-Cholestene + NADPH + Oxygen + H+ <=> 5,6alpha-Epoxy-5alpha-cholestane + NADP+ + H2O (R04790)
